ModelSEED biochemistry: compounds

23-hydroxymarnerol (cpd31968): formula C30H52O2, charge 0, mass 444.74; SMILES CC(C)=CCC/C(C)=C/CC/C(C)=C/CC[C@]1(C)[C@H](C)CC/C(=C(\C)CO)[C@H]1CCCO; InChIKey FVJWHWQUXLNAGL-SHHKXEFASA-N; MetaCyc CPD-21327; reaction: O2 + Reduced flavin + marnerol <=> H2O + H+ + Flavin + 23-hydroxymarnerol (rxn41747)
alpha-paxitriol (cpd31970): formula C27H35NO4, charge 0, mass 437.578; SMILES CC(C)(O)[C@H]1O[C@H]2CC[C@@]3(C)[C@@](O)(CC[C@H]4Cc5c([nH]c6ccccc56)[C@@]43C)C2=C[C@@H]1O; InChIKey KIGDQFBCIVWTLT-GCIZOSCDSA-N; MetaCyc CPD-16752
cyclo(Gly-Leu) (cpd31971): formula C8H14N2O2, charge 0, mass 170.211; SMILES CC(C)C[C@@H]1NC(=O)CNC1=O; InChIKey VQFHWKRNHGHZTK-LURJTMIESA-N; synonyms cyclo(L-leucyl-glycyl); cyclo(Leu-Gly); cyclo(glycyl-L-leucyl); MetaCyc CPD-20366
(2S)-2-butanol (cpd31972): formula C4H10O, charge 0, mass 74.122; SMILES CC[C@H](C)O; InChIKey BTANRVKWQNVYAZ-BYPYZUCNSA-N; synonyms (2S)-butan-2-ol; MetaCyc CPD-19081
4-deoxy-alpha-L-erythro-hex-4-enopyranuronate-alpha-L-guluronate (cpd31973): formula C12H14O12, charge -2, mass 350.235; SMILES O=C([O-])C1=C[C@H](O)[C@H](O)[C@H](O[C@H]2[C@H](O)[C@H](O)[C@H](O)O[C@H]2C(=O)[O-])O1; InChIKey LLVVMXFNKAHVEZ-XSQSUDTOSA-L; MetaCyc CPD-17709; reaction: ALGINATE <=> 4-deoxy-alpha-L-erythro-hex-4-enopyranuronate-alpha-L-guluronate (rxn41429)
aminated saframycin S (cpd31974): formula C28H35N4O8, charge 1, mass 555.606; SMILES COC1=C(C)C(=O)C2=C(C1=O)[C@@H]1[C@@H]3CC4=C(C(=O)C(OC)=C(C)C4=O)[C@H](CNC(=O)C(C)[NH3+])N3[C@@H](O)[C@H](C2)N1C; InChIKey VEMFXBJKYGFIRD-RSBOUXKJSA-O; MetaCyc CPD-18040
1,2,3-propanetriol tripropanoate (cpd31977): formula C12H20O6, charge 0, mass 260.286; SMILES CCC(=O)OCC(COC(=O)CC)OC(=O)CC; InChIKey YZWRNSARCRTXDS-UHFFFAOYSA-N; synonyms 1,2,3-tripropanoylglycerol; 2,3-di(propanoyloxy)propyl propanoate; glycerine tripropionate; glycerol tripropionate; glyceryl tripropanoate; glyceryl tripropionate; propane-1,2,3-triyl tripropanoate; tripropionin; MetaCyc CPD-21487; ChEBI 88153; reaction: H2O + 1,2,3-propanetriol tripropanoate <=> H+ + Propionate + dipropanoylglycerol (rxn52540)
12-ethyl-8-isobutylbacteriochlorophyll c (cpd31978): formula C52H66MgN4O4, charge 0, mass 834.415; SMILES CCC1:C2:C3:C(:C4:[N]5:C(:C(C):C6:C(C):C([C@@H](C)O):C7:C:C8:C(C):C(CC(C)C):C9:C:C:1:[N]:3[Mg]~5(<-[N]:8:9)[N]:7:6)[C@@H](C)[C@@H]4CCC(=O)OC/C=C(\C)CC/C=C(\C)CCC=C(C)C)CC2=O; MetaCyc CPD-18865; reaction: H+ + Farnesyldiphosphate + 12-ethyl-8-isobutylbacteriochlorophyllide c <=> PPi + 12-ethyl-8-isobutylbacteriochlorophyll c (rxn48041)
4-O-beta-D-glucosyl-esculetin (cpd31981): formula C15H16O9, charge 0, mass 340.286; SMILES O=c1cc(O[C@@H]2O[C@H](CO)[C@@H](O)[C@H](O)[C@H]2O)c2ccc(O)cc2o1; InChIKey YZHPIOLSLRFTIM-TVKJYDDYSA-N; MetaCyc CPD-14454; reaction: UDP-glucose + Esculetin => UDP + H+ + 4-O-beta-D-glucosyl-esculetin (rxn46355)
(1Z,5Z,9E,12R)-1,5,9-trimethyl-12-(prop-1-en-2-yl)cyclotetradeca-1,5,9-triene (cpd31984): formula C20H32, charge 0, mass 272.473; SMILES C=C(C)[C@H]1C/C=C(\C)CC/C=C(/C)CC/C=C(/C)CC1; InChIKey VWSPQDDPRITBAM-AYNYGZKMSA-N; synonyms (R)-cembrene A; MetaCyc CPD-16930; reaction: Geranylgeranyl diphosphate => PPi + (1Z,5Z,9E,12R)-1,5,9-trimethyl-12-(prop-1-en-2-yl)cyclotetradeca-1,5,9-triene (rxn40914)
(2Z)-2,4-dihydroxypent-2-enoate (cpd31985): formula C5H7O4, charge -1, mass 131.108; SMILES CC(O)CC(=O)C(=O)[O-]; InChIKey HFKQINMYQUXOCH-UHFFFAOYSA-M; MetaCyc CPD-14442, CPD-21382; reaction: 4-Hydroxy-2-oxovalerate <=> (2Z)-2,4-dihydroxypent-2-enoate (rxn44652)
N-(4-methyl-5-oxo-4,5-dihydro[1,2]dithiolo[4,3-b]pyrrol-6-yl)acetamide (cpd31986): formula C8H8N2O2S2, charge 0, mass 228.283; SMILES CC(=O)Nc1c2sscc-2n(C)c1=O; InChIKey MHMRAFONCSQAIA-UHFFFAOYSA-N; synonyms Thiolutin; acetopyrrothine; thiolutin; MetaCyc CPD-17934
Coalpha-[alpha-(benzimidazolyl)]-Cobeta-adenosylcobamide (cpd31987): formula C70H96CoN18O17P-, charge -1, mass 1551.542; SMILES CC1=C2[N]3[C@@H]4[C@H](CC(N)=O)[C@@]2(C)CCC(=O)NC[C@@H](C)OP(=O)([O-])O[C@H]2[C@@H](O)[C@H](O[C@@H]2CO)n2c[n+](c5ccccc52)[Co-3]325([CH2][C@H]3O[C@@H](n6cnc7c(N)ncnc76)[C@H](O)[C@@H]3O)<-[N]3=C1[C@@H](CCC(N)=O)C(C)(C)C3=CC1=[N+]2C(=C(C)C2=[N+]5[C@]4(C)[C@@](C)(CC(N)=O)[C@@H]2CCC(N)=O)[C@@](C)(CC(N)=O)[C@@H]1CCC(N)=O; InChIKey BNJLEYHNZUNFLM-MFEWHAKXSA-L; synonyms benzimidazolyl cobamide; MetaCyc CPD-20845; reaction: H2O + Coalpha-[alpha-(benzimidazolyl)]-Cobeta-adenosylcobamide 5'-phosphate <=> Phosphate + Coalpha-[alpha-(benzimidazolyl)]-Cobeta-adenosylcobamide (rxn46279)
aglucovancomycin B (cpd31989): formula C53H52Cl2N8O17, charge 0, mass 1143.943; SMILES C[NH2+][C@H](CC(C)C)C(=O)NC1C(=O)N[C@@H](CC(N)=O)C(=O)NC2C(=O)N[C@H]3C(=O)NC(C(=O)NC(C(=O)[O-])c4cc(O)cc(O)c4-c4cc3ccc4O)[C@H](O)c3ccc(c(Cl)c3)Oc3cc2cc(c3O)Oc2ccc(cc2Cl)[C@H]1O; InChIKey JHIKFOISFAQTJQ-GQVTWRLKSA-N; synonyms balhimycin aglycon; vancomycin aglycone; MetaCyc CPD-15745; reaction: UDP-glucose + aglucovancomycin B <=> UDP + H+ + devancosaminyl-vancomycin (rxn45415)
ebastine (cpd31992): formula C32H40NO2, charge 1, mass 469.666; SMILES CC(C)(C)c1ccc(C(=O)CCC[NH+]2CCC(OC(c3ccccc3)c3ccccc3)CC2)cc1; InChIKey MJJALKDDGIKVBE-UHFFFAOYSA-O; MetaCyc CPD-20528
L-erythrulose 4-phosphate (cpd31993): formula C4H7O7P, charge -2, mass 198.069; SMILES O=C(CO)[C@@H](O)COP(=O)([O-])[O-]; InChIKey WUVPHPUDYOVMOE-BYPYZUCNSA-L; synonyms L-glycero-tetrulose 4-phosphate; MetaCyc CPD-19134
methotrexate penta-L-glutamate (cpd31994): formula C40H45N12O17, charge -5, mass 964.858; SMILES CN(Cc1cnc2nc(=[NH2+])[nH]c(N)c2n1)c1ccc(C(=O)N[C@@H](CCC(=O)N[C@@H](CCC(=O)N[C@@H](CCC(=O)N[C@@H](CCC(=O)N[C@@H](CCC(=O)[O-])C(=O)[O-])C(=O)[O-])C(=O)[O-])C(=O)[O-])C(=O)[O-])cc1; InChIKey SZLWAWGNNSPTLK-KEOOTSPTSA-I; MetaCyc CPD-21141
beta-D-fructopyranose 1-phosphate (cpd31995): formula C6H11O9P, charge -2, mass 258.121; SMILES O=P([O-])([O-])OC[C@@]1(O)OC[C@@H](O)[C@@H](O)[C@@H]1O; InChIKey HXRNACQBNUPKDX-ARQDHWQXSA-L; MetaCyc CPD-16155; reaction: H+ [inside] + beta-D-fructopyranose [outside] + PTSH-PHOSPHORYLATED [inside] <=> Protein-Histidines [inside] + beta-D-fructopyranose 1-phosphate [inside] (rxn41573)
butanoylsulfenate (cpd31996): formula C4H10OS, charge 0, mass 106.182; SMILES CCCCSO; InChIKey YAUVYHWOZLWWGU-UHFFFAOYSA-N; MetaCyc CPD-17442
meso-lanthionine (cpd31999): formula C6H12N2O4S, charge 0; SMILES [NH3+][C@H](CSC[C@H]([NH3+])C(=O)[O-])C(=O)[O-]; InChIKey DWPCPZJAHOETAG-ZXZARUISSA-N; synonyms (2S)-2-amino-3-[(2R)-2-amino-2-carboxyethyl]sulfanylpropanoate; MetaCyc CPD0-2538
6-methylheptanoate (cpd32001): formula C8H15O2, charge -1, mass 143.205; SMILES CC(C)CCCCC(=O)[O-]; InChIKey OEOIWYCWCDBOPA-UHFFFAOYSA-M; MetaCyc CPD-20063
3-nitrobenzoate (cpd32005): formula C7H4NO4, charge -1, mass 166.113; SMILES O=C([O-])c1cccc([N+](=O)[O-])c1; InChIKey AFPHTEQTJZKQAQ-UHFFFAOYSA-M; MetaCyc CPD-19230
3-methylxanthosine (cpd32006): formula C11H14N4O6, charge 0, mass 298.255; SMILES Cn1c(=O)[nH]c(=O)c2ncn([C@@H]3O[C@H](CO)[C@@H](O)[C@H]3O)c21; InChIKey GYVBAVMQKDJAFI-KQYNXXCUSA-N; MetaCyc CPD-19520
3,3'-thiodipropanoate (cpd32011): formula C6H8O4S, charge -2, mass 176.187; SMILES O=C([O-])CCSCCC(=O)[O-]; InChIKey ODJQKYXPKWQWNK-UHFFFAOYSA-L; synonyms 3,3'-thiodipropionate; 3,3'-thiodipropionic acid; MetaCyc CPD-16587; reaction: H2O + 3,3'-thiodipropanoate <=> Hydracrylic acid + 3-mercaptopropanoic acid (rxn44337)
acinetoferrin (cpd32014): formula C28H47N4O9, charge -1, mass 583.701; SMILES CCCCC/C=C/C(=O)N(O)CCCNC(=O)CC(O)(CC(=O)NCCCN(O)C(=O)/C=C/CCCCC)C(=O)[O-]; InChIKey ZYPXWYPUWAXTQR-JOBJLJCHSA-M; MetaCyc CPD-21021; reaction: ATP + N1-citryl-N3-oct-2-enoyl-N3-hydroxy-1,3-diaminopropane + N3-oct-2-enoyl-N3-hydroxy-1,3-diaminopropane <=> PPi + AMP + H+ + acinetoferrin (rxn42600)
(4Z)-2-oxo-hex-4-enoate (cpd32015): formula C6H7O3, charge -1, mass 127.119; SMILES CC/C=C\C(=O)C(=O)[O-]; InChIKey SKGFXOFUJGUPDM-ARJAWSKDSA-M; synonyms cis-2-oxohex-4-enoate; MetaCyc CPD-19469
cholesterol 20,22 epoxide (cpd32016): formula C27H44O2, charge 0, mass 400.643; SMILES CC(C)CCC1O[C@]1(C)[C@H]1CC[C@H]2[C@@H]3CC=C4C[C@@H](O)CC[C@]4(C)[C@H]3CC[C@@]21C; InChIKey GXXSUWZCDVJLJJ-SDRJTJMFSA-N; MetaCyc CPD-14671
N,N',N'',N'''-tetraacetyl chitotetraose (cpd32019): formula C32H54N4O21, charge 0, mass 830.793; SMILES CC(=O)N[C@H]1[C@H](O[C@H]2[C@H](O)[C@@H](NC(C)=O)C(O)O[C@@H]2CO)O[C@H](CO)[C@@H](O[C@@H]2O[C@H](CO)[C@@H](O[C@@H]3O[C@H](CO)[C@@H](O)[C@H](O)[C@H]3NC(C)=O)[C@H](O)[C@H]2NC(C)=O)[C@@H]1O; InChIKey PFZKWTWCVGDJQC-VNVOTFTJSA-N; synonyms 2-acetamido-2-deoxy-beta-D-gluco-hexopyranosyl-(1->4)-2-acetamido-2-deoxy-beta-D-gluco-hexopyranosyl-(1->4)-2-acetamido-2-deoxy-beta-D-gluco-hexopyranosyl-(1->4)-2-acetamido-2-deoxy-D-gluco-hexopyranose; 2-acetamido-2-deoxy-beta-D-glucopyranosyl-(1->4)-2-acetamido-2-deoxy-beta-D-glucopyranosyl-(1->4)-2-acetamido-2-deoxy-beta-D-glucopyranosyl-(1->4)-2-acetamido-2-deoxy-D-glucopyranose; GlcNAc(b1-4)GlcNAc(b1-4)GlcNAc(b1-4)GlcNAc; N,N',N'',N'''-tetraacetylchitotetraose; N-[(3R,4R,5S,6R)-5-[(2S,3R,4R,5S,6R)-3-acetamido-5-[(2S,3R,4R,5S,6R)-3-acetamido-5-[(2S,3R,4R,5S,6R)-3-acetamido-4,5-dihydroxy-6-(hydroxymethyl)oxan-2-yl]oxy-4-hydroxy-6-(hydroxymethyl)oxan-2-yl]oxy-4-hydroxy-6-(hydroxymethyl)oxan-2-yl]oxy-2,4-dihydroxy-6-(hydroxymethyl)oxan-3-yl]acetamide; Tetraacetyl-chitotetraose; WURCS=2.0/2,4,3/[a2122h-1x_1-5_2*NCC/3=O][a2122h-1b_1-5_2*NCC/3=O]/1-2-2-2/a4-b1_b4-c1_c4-d1; chitotetraose; MetaCyc CPD-19298; ChEBI 143142; reaction: O2 + N,N',N'',N'''-tetraacetyl chitotetraose => H2O2 + N,N',N'',N'''-tetraacetylchitotetraono-1,5-lactone (rxn54684)
Elenolic_acid (cpd32021): formula C11H13O6, charge -1, mass 241.22; SMILES COC(=O)C1=CO[C@@H](C)[C@@H](C=O)[C@@H]1CC(=O)[O-]; InChIKey MQFAJBBHEYTHKF-BIIVOSGPSA-M; synonyms elenolate; elenolic acid; MetaCyc CPD-17785
18,19-dehydro-9-methoxy-camptothecin (cpd32022): formula C21H16N2O5, charge 0, mass 376.368; SMILES C=C[C@@]1(O)C(=O)OCc2c1cc1n(c2=O)Cc2cc3c(OC)cccc3nc2-1; InChIKey XVXFFULWTYSDDG-NRFANRHFSA-N; MetaCyc CPD-21273
isovitexin 7-O-galactoside (cpd32025): formula C27H29O15, charge -1, mass 594.525; SMILES O=c1cc(-c2ccc(O)cc2)oc2cc(O[C@H]3O[C@H](CO)[C@H](O)[C@H](O)[C@H]3O)c([C@@H]3O[C@H](CO)[C@@H](O)[C@H](O)[C@H]3O)c([O-])c12; InChIKey HGUVPEBGCAVWID-MKTWGIEUSA-M; MetaCyc CPD-18158; reaction: Isovitexin + UDP-D-galactopyranose => UDP + 2 H+ + isovitexin 7-O-galactoside (rxn46110)
Ile-Ile (cpd32026): formula C12H24N2O3, charge 0, mass 244.333; SMILES CC[C@H](C)[C@H]([NH3+])C(=O)N[C@H](C(=O)[O-])[C@@H](C)CC; InChIKey BCVIOZZGJNOEQS-XKNYDFJKSA-N; synonyms L-isoleucyl-L-isoleucine; MetaCyc CPD-20357
anthraquinone-2-sulfonate (cpd32027): formula C14H7O5S, charge -1; SMILES O=C1c2ccccc2C(=O)c2cc(S(=O)(=O)[O-])ccc21; InChIKey MMNWSHJJPDXKCH-UHFFFAOYSA-M; MetaCyc CPD0-2587
2-(4-hydroxyphenyl)ethyl (3S,4E)-4-formyl-3-(2-oxoethyl)hex-4-enoate (cpd32028): formula C17H20O5, charge 0, mass 304.342; SMILES C/C=C(/C=O)[C@@H](CC=O)CC(=O)OCCc1ccc(O)cc1; InChIKey VPOVFCBNUOUZGG-VAKDEWRISA-N; synonyms Oleocanthal; oleocanthal; MetaCyc CPD-17783
fischerindole L (cpd32031): formula C21H23ClN2, charge 0, mass 338.879; SMILES [C-]#[N+][C@@H]1[C@H]2c3c([nH]c4ccccc34)C(C)(C)[C@H]2C[C@@H](Cl)[C@@]1(C)C=C; InChIKey ADPQVXWEVQETCB-NFUAGSSKSA-N; MetaCyc CPD-20796
5-methylbenzimidazolyl methylcobamide (cpd32032): formula C62H89CoN13O14P, charge 0, mass 1330.367; SMILES CC1=C2[N]3[C@@H]4[C@H](CC(N)=O)[C@@]2(C)CCC(=O)NC[C@@H](C)OP(=O)([O-])O[C@H]2[C@@H](O)[C@H](O[C@@H]2CO)n2c[n+](c5cc(C)ccc52)[Co-3]325([CH3])[N+]3=C1[C@@H](CCC(N)=O)C(C)(C)C3=CC1=[N+]2C(=C(C)C2=[N+]5[C@]4(C)[C@@](C)(CC(N)=O)[C@@H]2CCC(N)=O)[C@@](C)(CC(N)=O)[C@@H]1CCC(N)=O; InChIKey LEPYKHPIGILXMS-CEHJMQLYSA-L; synonyms Coalpha-[alpha-(5-methylbenzimidazolyl)]-Cobeta-methylcobamide; MetaCyc CPD-20880